Measured equilibrium constants and enthalpies of enzyme-catalysed reactions
N6-(L-1,3-dicarboxypropyl)-L-lysine + NAD(ox) + H2O(l) = L-lysine(aq) + 2-oxoglutarate(aq) + NAD(red)
  06XU/WES Method: spectrophotometry.
  - K' 3.9E-07, T 298.15 K, pH 7, rating A

Thermodynamics of the reactions of saccharopine dehydrogenase (NAD+, L-lysine-forming) (EC 1.5.1.7), NIST TECRDB.